Possible Homo sapiens genes, matched automatically to the figure's text: SCD, TG, PRKAG2, PRKAA1, PRKAA2, PRKAB1, PRKAB2, PRKAG1, PRKAG3

Caption: Model of effect of metformin on lipid metabolism on breast cancer cells. Triglyceride is synthesised from fatty acid derived from carbon sources including glucose and glutamine and also exogenous fatty acid, requiring modification by elongases and desaturases prior to storage in lipid droplets. Metformin inhibits complex 1 disrupting electron transfer required to catalyse the final dehydrogenation step of fatty acid oxidation resulting in the accumulation of triglyceride in lipid droplets. AMPK is known to be an activator of fatty acid oxidation and metformin’s predominant effects on lipid metabolism in breast cancer cells are via an AMPK-independent pathway and secondary to its more direct mitochondrial effect on Complex 1. FA fatty acid, TG triglyceride, TCA Cycle tricarboxylic acid cycle.
Paper: Transcriptomic analysis of human primary breast cancer identifies fatty acid oxidation as a target for metformin. Simon R. Lord, et al. Br J Cancer. 2020 Jan 21;122(2):258-265. PMC6986920, F5
Pathway figure: Effect of metformin on lipid metabolism on breast cancer cells
